Pathway figure: Liquid secretion properties of airway submucosal glands
Paper: Liquid secretion properties of airway submucosal glands. Stephen T Ballard, et al. J Physiol. 2004 Apr 1;556(Pt 1):1-10. PMC1664882, F2

Caption: Though represented separately for clarity, it is likely that both anion secretion mechanisms exist in the same cell. See text for details. A, Cl− secretion. Cl− enters across the basolateral membrane by NKCC (1) and exits across the apical membrane through CFTR and possibly alternative anion channels (2). While NKCC is the major entry route for Cl−, AE2 (3) could theoretically support Cl− entry across the basolateral membrane if the electrochemical driving forces are appropriate. Na+,K+-ATPase (4) is localized to the basolateral membrane. Agonist stimulation is likely to result in activation of apical membrane anion channel(s) (2) and a population of K+ channels on the basolateral membrane (5). B, HCO3− secretion. HCO3− is either transported across the basolateral membrane through electrogenic NBC (6) or AE2 (3), or it is generated intracellularly through the actions of carbonic anhydrase (CA). Intracellular generation of HCO3− also produces H+, which is removed from the cell interior by NHE (7). HCO3− then exits across the apical membrane through the anion channels (2). Agonist stimulation similarly controls secretion by activating apical membrane anion channels (2) and basolateral membrane K+ channels (5). Transepithelial secretion of either anion establishes a voltage gradient for cations, principally Na+, to follow through the paracellular pathway. H2O flows across the barrier, either paracellularly (as shown) or transcellularly, in response to the resultant osmotic gradient.
